MNXR205278: reaction in the MetaNetX namespace

Reaction: 11,15-Dioxo-9S-Hydroxy-5Z-Prostenoic Acid (MNXM1560478) = compound 0040855 (MNXM503273)
Not balanced or not checked.
Compounds:
- 11,15-Dioxo-9S-Hydroxy-5Z-Prostenoic Acid (MNXM1560478; vmhM:M00338), C20H31O5, charge -1, SMILES CCCCCC(=O)CC[C@H]1C(=O)C[C@H](O)[C@@H]1C/C=C/CCCC(=O)[O-]
- compound 0040855 (MNXM503273; envipathM:650babc9-9d68-4b73-9332-11972ca26f7b/compound/c9afac78-4013-47c7-9a67-0bfd594c6c2d), C20H29O5, charge -1, SMILES CCCCCC(=O)/C=C/[C@H]1C(=O)C[C@H](O)[C@@H]1C/C=C/CCCC(=O)[O-]

The same reaction in each source database:
- VMH HMR_1337: 11,15-Dioxo-9S-Hydroxy-5Z-Prostenoic Acid => 2 h + 9S-Hydroxy-11,15-Dioxo-5Z,13E-Prostadienoic Acid
